Reaction: H2O + N-Succinyl-LL-2,6-diaminoheptanedioate <-> Succinate + LL-2,6-Diaminoheptanedioate (SABIO-RK)

Escherichia coli: succinyl-diaminopimelate desuccinylase (EC 3.5.1.18).
  - N-Succinyl-LL-2,6-diaminoheptanedioate + H2O => LL-2,6-Diaminoheptanedioate + Succinate; rate law Michaelis-Menten; pH 7, 37 °C; Km(N-Succinyl-LL-2,6-diaminoheptanedioate) 0.00041 ± 0.0001 M, kcat 266.7 s^-1, concentration(Zn2+) 4.4e-06 M
  - H2O + N-Succinyl-LL-2,6-diaminoheptanedioate => Succinate + LL-2,6-Diaminoheptanedioate; rate law Michaelis-Menten; pH 7, 37 °C; Km(Co2+) 4e-06 M
Escherichia coli: succinyl-diaminopimelate desuccinylase (EC 3.5.1.18), dapE (P0AED7). Source: Bacterial N-succinyl-L-diaminopimelic acid desuccinylase. Purification, partial characterization, and substrate specificity (PMID 3276674).
  - N-Succinyl-LL-2,6-diaminoheptanedioate + H2O => LL-2,6-Diaminoheptanedioate + Succinate; cofactor Zn2+; rate law Michaelis-Menten; pH 7, 37 °C; Km(Zn2+) 1.2e-06 M
Haemophilus influenzae: succinyl-diaminopimelate desuccinylase (EC 3.5.1.18), dapE (P44514). Source: Hydrolysis of N-succinyl-L,L-diaminopimelic acid by the Haemophilus influenzae dapE-encoded desuccinylase: metal activation, solvent isotope effects, and kinetic mechanism (PMID 9671518).
  - H2O + N-Succinyl-LL-2,6-diaminoheptanedioate => Succinate + LL-2,6-Diaminoheptanedioate; activated by Zn2+; rate law Michaelis-Menten; recombinant; pH 7.6, 25 °C; concentration(Zn2+) 0.1 M, kcat 200 ± 10 s^-1, Km(N-Succinyl-LL-2,6-diaminoheptanedioate) 0.0013 ± 0.0002 M
  - H2O + N-Succinyl-LL-2,6-diaminoheptanedioate => Succinate + LL-2,6-Diaminoheptanedioate; activated by Co2+; rate law Michaelis-Menten; recombinant; pH 7.6, 25 °C; concentration(Co2+) 0.1 M, Km(N-Succinyl-LL-2,6-diaminoheptanedioate) 0.0016 ± 0.0002 M, kcat 370 ± 20 s^-1
  - N-Succinyl-LL-2,6-diaminoheptanedioate + H2O => Succinate + LL-2,6-Diaminoheptanedioate; activated by Zn2+; inhibited by DD-2,6-Diaminoheptanedioate; rate law Competitive inhibition; recombinant; pH 7.6, 25 °C; kcat 200 ± 10 s^-1, concentration(Zn2+) 0.1 M, Ki(DD-2,6-Diaminoheptanedioate) 0.09 ± 0.06 M, Km(N-Succinyl-LL-2,6-diaminoheptanedioate) 0.0013 ± 0.0002 M
  - N-Succinyl-LL-2,6-diaminoheptanedioate + H2O => Succinate + LL-2,6-Diaminoheptanedioate; activated by Zn2+; rate law Competitive product inhibition; recombinant; pH 7.6, 25 °C; concentration(Zn2+) 0.1 M, Km(N-Succinyl-LL-2,6-diaminoheptanedioate) 0.0013 ± 0.0002 M, Ki(LL-2,6-Diaminoheptanedioate) 0.008 ± 0.002 M, kcat 200 ± 10 s^-1
  - N-Succinyl-LL-2,6-diaminoheptanedioate + H2O => LL-2,6-Diaminoheptanedioate + Succinate; activated by Zn2+; inhibited by meso-2,6-Diaminoheptanedioate; rate law Competitive inhibition; recombinant; pH 7.6, 25 °C; kcat 200 ± 10 s^-1, Km(N-Succinyl-LL-2,6-diaminoheptanedioate) 0.0013 ± 0.0002 M, Ki(meso-2,6-Diaminoheptanedioate) 0.012 ± 0.003 M, concentration(Zn2+) 0.1 M
Salmonella typhimurium: succinyl-diaminopimelate desuccinylase (EC 3.5.1.18).
  - H2O + N-Succinyl-LL-2,6-diaminoheptanedioate => Succinate + LL-2,6-Diaminoheptanedioate; recombinant; pH 8, 37 °C; Km(N-Succinyl-LL-2,6-diaminoheptanedioate) 0.00063 M, concentration(Co2+) 0.001 M, kcat 242 s^-1, concentration(unknown compound) 0.0001 to 0.001 mg/ml, concentration(N-Succinyl-LL-2,6-diaminoheptanedioate) 0 to 0.005 M